Reaction catalysed:
- (2E,6E)-farnesyl diphosphate = alpha-humulene + diphosphate
Rhea reactions: (2E,6E)-farnesyl diphosphate = alpha-humulene + diphosphate (RHEA:31895)
Cofactors recorded on its proteins: Mg(2+) (16), Mn(2+) (11)
Pathways recorded on its proteins:
- Secondary metabolite biosynthesis; terpenoid biosynthesis (13)
- Sesquiterpene biosynthesis (3)
- Terpene metabolism; oleoresin biosynthesis (1)

Swiss-Prot proteins (17 in 15 organisms):
- Arabidopsis thaliana (Mouse-ear cress): TPS21 (Q84UU4)
- Cannabis sativa (Hemp) (Marijuana): TPS4FN (A0A1V0QSG6), TPS9FN (A0A7J6HK32)
- Helianthus annuus (Common sunflower): CS (Q4U3F6)
- Humulus lupulus (European hop): B6SCF5
- Origanum vulgare (Wild marjoram): TPS6 (E2E2N5), TPS6 (E2E2N4)
- Phoma sp: eupE (A0A4P8GFV8)
- Picea glauca (White spruce) (Pinus glauca): TPS-Hum (F2XF97)
- Piper nigrum (Black pepper): TPS1 (A0A1V0E492)
- Psilocybe cubensis (Psychedelic mushroom) (Stropharia cubensis): cubC (A0A8H7XP09)
- Sarocladium schorii (Acremonium strictum (strain IMI 501407)): asR6 (A0A2U8U2L5)
- Solanum habrochaites (Wild tomato) (Lycopersicon hirsutum): TPS12 (G8H5M8)
- Solanum lycopersicum (Tomato) (Lycopersicon esculentum): TPS12 (D5KXD2)
- Toona sinensis (Chinese mahogany) (Cedrela sinensis): TPS2 (I7H727)
- Trichoderma atroviride (Hypocrea atroviridis): tatc6 (A0A5S9I252)
- Zingiber zerumbet (Shampoo ginger) (Amomum zerumbet): ZSS1 (B1B1U3)

This is EC 4.2.3.104, alpha-humulene synthase.
Other names: ZSS1
Class: Lyases (EC 4.-.-.-) > Carbon-oxygen lyases (EC 4.2.-.-) > Acting on phosphates (EC 4.2.3.-)
Comments:
- The enzyme from Zingiber zerumbet, shampoo ginger, also gives traces of beta-caryophyllene.
